AGPAT9 (Glycerol-3-phosphate acyltransferase 3, Q53EU6), Homo sapiens

Lipid metabolism enzyme curated in SwissLipids (SLP:000000290). Curated reactions: 14.

- dodecanoyl-CoA + sn-glycerol 3-phosphate => CoA + 1-dodecanoyl-sn-glycero-3-phosphate [RHEA:35728]
- hexadecanoyl-CoA + sn-glycerol 3-phosphate => 1-hexadecanoyl-sn-glycero-3-phosphate + CoA [RHEA:35724]
- (9Z)-octadecenoyl-CoA + sn-glycerol 3-phosphate => CoA + 1-(9Z-octadecenoyl)-sn-glycero-3-phosphate [RHEA:37200]
- sn-glycerol 3-phosphate + (9Z,12Z)-octadecadienoyl-CoA => 1-(9Z,12Z-octadecadienoyl)-sn-glycero-3-phosphate + CoA [RHEA:37204]
- 1-tetradecanoyl-sn-glycero-3-phosphate + (9Z)-octadecenoyl-CoA => CoA + 1-tetradecanoyl-2-(9Z-octadecenoyl)-sn-glycero-3-phosphate [RHEA:37188]
- (9Z)-octadecenoyl-CoA + 1-hexadecanoyl-sn-glycero-3-phosphate => CoA + 1-hexadecanoyl-2-(9Z-octadecenoyl)-sn-glycero-3-phosphate [RHEA:33188]
- 1-(9Z-octadecenoyl)-sn-glycero-3-phosphate + (9Z)-octadecenoyl-CoA => CoA + 1,2-di-(9Z-octadecenoyl)-sn-glycero-3-phosphate [RHEA:37132]
- (9Z)-octadecenoyl-CoA + 1-(6Z,9Z,12Z-octadecatrienoyl)-sn-glycero-3-phosphate => CoA + 1-(6Z,9Z,12Z-octadecatrienoyl)-2-(9Z-octadecenoyl)-sn-glycero-3-phosphate [RHEA:37180]
- (9Z)-octadecenoyl-CoA + 1-(9Z,12Z,15Z-octadecatrienoyl)-sn-glycero-3-phosphate => 1-(9Z,12Z,15Z-octadecatrienoyl)-2-(9Z-octadecenoyl)-sn-glycero-3-phosphate + CoA [RHEA:37140]
- tetradecanoyl-CoA + 1-(9Z-octadecenoyl)-sn-glycero-3-phosphate => 1-(9Z-octadecenoyl)-2-tetradecanoyl-sn-glycero-3-phosphate + CoA [RHEA:37172]
- hexadecanoyl-CoA + 1-(9Z-octadecenoyl)-sn-glycero-3-phosphate => 1-(9Z-octadecenoyl)-2-hexadecanoyl-sn-glycero-3-phosphate + CoA [RHEA:37144]
- octadecanoyl-CoA + 1-(9Z-octadecenoyl)-sn-glycero-3-phosphate => 1-(9Z-octadecenoyl)-2-octadecanoyl-sn-glycero-3-phosphate + CoA [RHEA:37148]
- 1-(9Z-octadecenoyl)-sn-glycero-3-phosphate + (9Z,12Z)-octadecadienoyl-CoA => CoA + 1-(9Z-octadecenoyl)-2-(9Z,12Z-octadecadienoyl)-sn-glycero-3-phosphate [RHEA:37160]
- 1-(5Z,8Z,11Z,14Z-eicosatetraenoyl)-sn-glycero-3-phosphate + (9Z)-octadecenoyl-CoA => CoA + 1-(5Z,8Z,11Z,14Z-eicosatetraenoyl)-2-(9Z-octadecenoyl)-sn-glycero-3-phosphate [RHEA:37456]